# L10_leader regulon

Organism: Clostridium nexile DSM 1787
Source: RegPrecise 3
Regulator type: RNA regulatory element
Size: 2 genes in 1 operons
Method: comparative genomics reconstruction; positions are relative to the first gene's start codon

Regulated operons:
- rplJ-rplL. Element: AACTTATATTAGAAA... at -183 (score 81.1). Genes: rplJ (CLONEX_01917): LSU ribosomal protein L10p (P0); rplL (CLONEX_01916): LSU ribosomal protein L7/L12 (P1/P2).

Biological process: Ribosome biogenesis
Regulator family: RF00557
Regulog: L10_leader - Clostridiaceae
